Predicted human protein complexes, hu.MAP 2.0, confidence level 5 of 5 (1 is the highest)

Complex 00241: MAP1LC3A, ZNHIT3, NUFIP1, GAD2
Complex 00246: TRMT2A, CHMP4B, MCM3
Complex 00247: SLC20A1, FLVCR1, MICA
Complex 00249: MARCHF5, LAMP3, NEK6, NEK7
Complex 00250: STKLD1, TRAF4, MARK4, PSMC3, ELF2, WNK2
Complex 00254: LACTB2, GRHPR, NIT2
Complex 00256: CACNA1C, CCNYL1, CDK16, CDK17, CCNY
Complex 00257: SPAG5, DEUP1, DGKH, LINC01587
Complex 00260: FBXL14, TTC9C
Complex 00263: ZCCHC2, TCEAL9, RMND5A, INSL6, HTRA2, WARS2, IRF9, HBP1
Complex 00274: DACH2, DACH1
Complex 00279: PLEKHJ1, PHETA1, INPP5B, PHETA2, CARD9, OCRL
Complex 00283: BCL2L12, PMAIP1, BAK1, MCL1, BBC3, BAX
Complex 00287: CYP51A1, TEX264, PDE3B, ESYT1, DHRS7, PREB, TBL2, ANO6
Complex 00289: AZIN2, OAZ2
Complex 00294: INO80B, RUVBL2, INO80E, INO80D, WBP2NL, INO80C, INO80, NFRKB, ACTR5, UCHL5, ACTR8, TFPT, DPCD, YY1
Complex 00299: TNKS1BP1, GPBP1L1, CNOT11, GARRE1, TEX13A, CNOT6L, CNOT10, NANOS2, CNOT6, CNOT1, CNOT2, RIBC1, CNOT7, CNOT9, CNOT8, CNOT3, TOB2, BTG3, SMG5, MMP7, TOB1, OBI1
Complex 00306: TMEM126B, TIMMDC1, TMEM263, NDUFAF1, MT-ND4, NDUFC2, NDUFB5, ECSIT, ACAD9, PDSS1, ITM2A, COA1
Complex 00308: RGPD4, DOK2
Complex 00310: METTL14, ZC3H13, RBM15B, METTL3, CBLL2, CBLL1, VIRMA, RBM15, WTAP
Complex 00311: AKIRIN2, AKIRIN1, RNF181, PSMB3
Complex 00315: H2AC11;H2AC13;H2AC15;H2AC16;H2AC17, RNF146, CHD1L, XRCC1, PARP2, POLB, LIG3, PNKP, MSH3, APLF, HLTF, APTX, BAD
Complex 00317: SPHK1, PPIL3, GGACT, UBE2C, CYLD, DCXR, CBR1
Complex 00319: CDC42SE1, MIPEP
Complex 00322: WDFY3, TRPM6
Complex 00325: RPL7L1, WDR12, BOP1, PES1, H1-6, NVL
Complex 00330: DPY19L1, TNFRSF8, TRAF3, NAA20, CEP57
Complex 00333: RPGRIP1L, RPGRIP1, GKAP1, NPHP4, NPHP1, PDE6D, NEK4, RPGR
Complex 00335: ZNF692, STAT1, STAT2, WARS2, IRF9, DPP9
Complex 00337: KANSL3, KAT8, MSL3, MSL2, MSL1, MSL3P1
Complex 00339: PTAR1, YKT6, RFK
Complex 00343: CTNNA2, CTNNA1, CTNNB1, CDH10
Complex 00347: TAX1BP1, EMILIN1, PPFIA3, MAP3K7, UBOX5, CEP57, TAB2, TAB1, TAB3
Complex 00351: ABHD16A, STXBP2, ANKHD1, SCNN1D, ECHS1, STX11, ANXA3, ECI2
Complex 00353: RAD54B, CPNE5, RNF6
Complex 00356: SLC25A53, FAM136A, RBFOX3, NKX3-1, PAQR4, COX10, STPG1
Complex 00363: LONRF1, ECI1, PSAP, ISCU, GSR
Complex 00364: KIAA0232, FOXD4L6, HSPBAP1, CGRRF1, LRP1B, FOXD2
Complex 00366: SLC12A6, SLC12A7
Complex 00369: KLHDC10, NUDT5, SARS2, PYCR3, PYCR2, PYCR1, SKA1